Drug: Heptaminol (INN)
KEGG drug D07158

## Properties
  Formula: C8H19NO
  Exact mass: 145.1467
  Mol weight: 145.24

## Efficacy
  Vasodilator (coronary)

## Classification
  Anatomical Therapeutic Chemical (ATC) classification > C CARDIOVASCULAR SYSTEM > C01 CARDIAC THERAPY > C01D VASODILATORS USED IN CARDIAC DISEASES > C01DX Other vasodilators used in cardiac diseases > C01DX08 Heptaminol

## Comment
  ATC code: C01DX08
  Chemical structure group: DG00236

## Cross-references
  CAS: 372-66-7
  PubChem: 51091497
  LigandBox: D07158
  NIKKAJI: J22.271B
